MNXR195086: RNA-directed DNA polymerase

Reaction: Pro-Ile-Val-Gln-Lys(HilyteFluor488)-NH2 + QXL520-GABA-Ser-Gln-Asn-Tyr = QXL520-GABA-Ser-Gln-Asn-Tyr-Pro-Ile-Val-Gln-Lys(HilyteFluor488)-NH2
Not balanced or not checked.
Compounds:
- Pro-Ile-Val-Gln-Lys(HilyteFluor488)-NH2 (MNXM1137402; sabiorkM:31984)
- QXL520-GABA-Ser-Gln-Asn-Tyr (MNXM1137403; sabiorkM:31985)
- QXL520-GABA-Ser-Gln-Asn-Tyr-Pro-Ile-Val-Gln-Lys(HilyteFluor488)-NH2 (MNXM1137404; sabiorkM:31986)
EC numbers: 2.7.7.49 (RNA-directed DNA polymerase)

The same reaction in each source database:
- SABIO-RK 15688: QXL520-GABA-Ser-Gln-Asn-Tyr-Pro-Ile-Val-Gln-Lys(HilyteFluor488)-NH2 = Pro-Ile-Val-Gln-Lys(HilyteFluor488)-NH2 + QXL520-GABA-Ser-Gln-Asn-Tyr
